Organism: Homo sapiens
Source: Almen2009, functional category of intercellular communication
Parent category: receptor regulator

Members (2):
- RAMP1, RAMP3

Category: receptor activity modifying